Pathway figure: Schematic diagram of the Beta-ketoadipate pathway (A) and distribution ofpcagene clusters (B) inCorynebacterium glutamicum
Paper: Artificial oxidative stress-tolerant Corynebacterium glutamicum. Joo-Young Lee, et al. AMB Express. 2014;4:15-15. PMC4052852, F1
Text mining of the figure suggests these Homo sapiens genes: CISH, KAT2B, CDH3, ENPP1, ALKBH3, PCAT1, PC

Caption: Schematic diagram of the β-ketoadipate pathway (A) and distribution ofpcagene clusters (B) inCorynebacterium glutamicum. (A). Descriptions and abbreviations: PcaHG, PCA 3, 4-dioxygenase; PcaB, β-carboxy-cis,cis-muconate cycloisomerase; PcaC, γ-carboxymuconolactone decarboxylase; PcaD, β-ketoadipate enol-lactone hydrolase; PcaIJ, β-ketoadipate:succinyl-coenzyme A transferase; PcaF, β-ketoadipate acetyl CoA acetyltransferase; TCA, tricarboxylic acid cycle. (B). Genes organized as an operon are shown in the same color. Arrows indicate transcriptional activation and repression (Shen et al. []; Zhao et al. []). Numbers above genes indicate expression ratios of H2O2-adapted strain/wild-type from transcriptome results using RNA-seq (NCBI Gene Expression Omnibus access code: GSE41232) (Lee et al. []).
